Pathway figure: Chronic Rhinosinusitis, S. aureus Biofilm and Secreted Products, Inflammatory Responses, and Disease Severity
Paper: Chronic Rhinosinusitis, S. aureus Biofilm and Secreted Products, Inflammatory Responses, and Disease Severity. Gohar Shaghayegh, et al. Biomedicines. 2022 Jun;10(6):1362. PMC9220248, F3

Caption: Mechanisms of non-type 2 inflammation in patients with chronic rhinosinusitis without nasal polyps (CRSsNP). In response to environmental stimuli, epithelial cells release inflammatory mediators that induce type 1 (Th1) or 17 (Th17) inflammatory pathways. Th1 and Th17 orchestrate inflammation through the production of IFN-γ, IL-17a, and IL-22. In this pathway, B cell activation and differentiation into plasma cells can produce IgG antibodies that finally lead to neutrophil activation.
